L-serine biosynthesis in Buchnera aphidicola subsp. Baizongia pistaciae (strain Bp)

Class: Amino-acid biosynthesis

Sub-pathway: L-serine from 3-phospho-D-glycerate
Step 2 of 3: Phosphoserine aminotransferase, gene serC (bbp_289), UniProt P59492, EC 2.6.1.52
  O-phospho-L-serine + 2-oxoglutarate = 3-phosphooxypyruvate + L-glutamate [RHEA:14329]
  4-(phosphooxy)-L-threonine + 2-oxoglutarate = (R)-3-hydroxy-2-oxo-4-phosphooxybutanoate + L-glutamate [RHEA:16573]
  Cofactors: pyridoxal 5'-phosphate
  Location: Cytoplasm
  Function: Catalyzes the reversible conversion of 3-phosphohydroxypyruvate to phosphoserine and of 3-hydroxy-2-oxo-4-phosphonooxybutanoate to phosphohydroxythreonine.
  Evidence for the pathway: by sequence model
